Category: Sialyltransferases
Organism: Homo sapiens
Source: HGNC, mainclass

Members (20):
- ST3GAL1, ST3GAL2, ST3GAL3, ST3GAL4, ST3GAL5, ST3GAL6, ST6GAL1, ST6GAL2, ST6GALNAC1, ST6GALNAC2, ST6GALNAC3, ST6GALNAC4, ST6GALNAC5, ST6GALNAC6, ST8SIA1, ST8SIA2, ST8SIA3, ST8SIA4, ST8SIA5, ST8SIA6